# C1c-C2b:O1a-*:C1b+C2b-C1b+C2b; C1y-C2b:O2x-*:C1y+C2b-C1c+C2b; O1a-O1a:C1c+*-*+O2a:*-*; O2x-O2a:C1y+*-*+O1a:C1y-C1c
KEGG reaction class RC01723 (atom-type changes at the reaction centre, the different atoms and the matched atoms)

Substrate-product pairs:
- 12(S)-HPETE / Hepoxilin A3
- 15(S)-HPETE / 11H-14,15-EETA

Reactions:
- 12(S)-HPETE <=> Hepoxilin A3 (R07039)
- 15(S)-HPETE <=> 11H-14,15-EETA (R07043)

Pathways:
- Arachidonic acid metabolism (rn00590)
- Metabolic pathways (rn01100)

Orthologs:
- cytochrome P450 family 2 subfamily C [EC:1.14.14.1] (K07413)
- cytochrome P450 family 2 subfamily J [EC:1.14.14.1 1.14.14.73 1.14.14.74 1.14.14.75] (K07418)
- cytochrome P450 family 2 subfamily C8 [EC:1.14.14.1] (K17718)
- hydroperoxy icosatetraenoate dehydratase/isomerase [EC:4.2.1.152 5.4.4.7] (K18684)
